Taf12 (TATA-box binding protein associated factor 12)
Mus musculus, TRRUST v2

Content: regulatory links found by sentence-based text mining and checked by hand

Targets, direction not stated (1):
- Cyp24a1 (cytochrome P450, family 24, subfamily a, polypeptide 1): PMID 23426901
